Taf7 (MGI:MGI:1346348)
GO-CAM causal activity model. Organism: Mus musculus.

Annotated activities:
- Taf7 acts causally upstream of or within transcription by RNA polymerase II [PMID 10438527]
- Taf7 acts causally upstream of or within regulation of transcription by RNA polymerase II [PMID 10438527]
- Taf7 acts causally upstream of or within estrogen receptor signaling pathway [PMID 10438527]
- Taf7 has protein binding; input Tbp [PMID 17242199]
- Taf7 has protein binding; input Ercc1; occurs in liver; occurs in nucleus [PMID 22323595]
Other statements:
- Taf7 (located in cytoplasm) [PMID 12665565]
- Taf7 (located in nucleus (part of liver)) [PMID 22323595]
- Taf7 (located in nucleus (part of spermatocyte)) [PMID 12665565]
- Taf7 (part of transcription factor TFIID complex) [PMID 10438527]